Apob
Organism: Mus musculus
Protein name: Apolipoprotein B-100

Receptors in cell-cell communication lists:
- Ldlr (Low-density lipoprotein receptor): listed by Baccin 2020, Cain 2020, CellTalkDB, ConnectomeDB2025, LIANA mouse consensus, NicheNet v1, OmniPath ligrecextra, Skelly 2018; inferred from the human pair; stimulation; secreted ligand; curators' verdict: not expressed; PMID 24447298, 11327878, 12031600, 11986215, 15840700
- Lrp2 (Low-density lipoprotein receptor-related protein 2): listed by Baccin 2020, Cain 2020, CellTalkDB, ConnectomeDB2025, LIANA mouse consensus, NicheNet v1, Skelly 2018; inferred from the human pair; predicted; secreted ligand; curators' verdict: not expressed; PMID 10330424, 7642623
- Lrp6 (Low-density lipoprotein receptor-related protein 6): listed by Cain 2020, CellTalkDB, ConnectomeDB2025, LIANA mouse consensus, NicheNet v1, Skelly 2018; inferred from the human pair; predicted; PMID 22461740, 18948618
- Lsr (Lipolysis-stimulated lipoprotein receptor): listed by Baccin 2020, Cain 2020, CellTalkDB, LIANA mouse consensus, OmniPath ligrecextra, Skelly 2018; secreted ligand; curators' verdict: not expressed; PMID 18644789, 7615497, 29178324
- Olr1 (Oxidized low-density lipoprotein receptor 1): listed by Baccin 2020, Cain 2020, ConnectomeDB2025, LIANA mouse consensus, OmniPath ligrecextra, Skelly 2018; inferred from the human pair; secreted ligand; curators' verdict: not expressed; PMID 9763524
- Calcr (Calcitonin receptor): listed by Cain 2020, LIANA mouse consensus, NicheNet v1, OmniPath ligrecextra, Skelly 2018; predicted; PMID 32196115
- Lrp8 (Low-density lipoprotein receptor-related protein 8): listed by Cain 2020, LIANA mouse consensus, NicheNet v1, OmniPath ligrecextra, Skelly 2018; predicted; PMID 32196115
- Apobr (Apolipoprotein B receptor): listed by CellChatDB v2, CellTalkDB, OmniPath ligrecextra; ApoB signalling; cell-cell contact; PMID 12177162
- Itgam (Integrin alpha-M): listed by Cain 2020, LIANA mouse consensus, Skelly 2018
- Itgb2 (Integrin beta-2): listed by Cain 2020, LIANA mouse consensus, Skelly 2018
- Lrp1 (Prolow-density lipoprotein receptor-related protein 1): listed by CellTalkDB, LIANA mouse consensus, NicheNet v1; predicted; PMID 31077676
- Mttp (Microsomal triglyceride transfer protein large subunit): listed by CellTalkDB, LIANA mouse consensus, OmniPath ligrecextra; PMID 29650752, 26224785, 9915855, 11358959, 27487388
- Scarb1 (Scavenger receptor class B member 1): listed by CellTalkDB, ConnectomeDB2025, NicheNet v1; inferred from the human pair; predicted; PMID 21157967, 23812625
- Tlr4 (Toll-like receptor 4): listed by CellTalkDB, LIANA mouse consensus, OmniPath ligrecextra; PMID 31858317, 32196115
- Vldlr (Very low-density lipoprotein receptor): listed by LIANA mouse consensus, NicheNet v1, OmniPath ligrecextra; predicted; PMID 32196115
- Adrb2 (Beta-2 adrenergic receptor): listed by LIANA mouse consensus, OmniPath ligrecextra; PMID 32196115
- Cd36 (Platelet glycoprotein 4): listed by CellTalkDB, NicheNet v1; predicted; PMID 12543251
- Eno1 (Alpha-enolase): listed by ConnectomeDB2025, LIANA mouse consensus; inferred from the human pair; PMID 29997113
- Trem2 (Triggering receptor expressed on myeloid cells 2): listed by ConnectomeDB2025, LIANA mouse consensus; inferred from the human pair; PMID 27477018
- A0A0J9YTV4: listed by OmniPath ligrecextra; PMID 32196115
- A0A0N4SUL9: listed by OmniPath ligrecextra; PMID 18948618
- A0A0R4J0I9: listed by OmniPath ligrecextra; PMID 32196115
- Avpr2 (Vasopressin V2 receptor): listed by NicheNet v1; predicted
- Cd4 (T-cell surface glycoprotein CD4): listed by NicheNet v1; predicted
- D3YYP8: listed by OmniPath ligrecextra; PMID 32196115
- E9Q604: listed by OmniPath ligrecextra; PMID 32196115
- Egfr (Epidermal growth factor receptor): listed by NicheNet v1; predicted
- Erbb2 (Receptor tyrosine-protein kinase erbB-2): listed by NicheNet v1; predicted
- Fzd4 (Frizzled-4): listed by NicheNet v1; predicted
- Gm5506: listed by LIANA mouse consensus
- Gpc1 (Glypican-1): listed by NicheNet v1; predicted
- Igf2r (Cation-independent mannose-6-phosphate receptor): listed by NicheNet v1; predicted
- Met (Hepatocyte growth factor receptor): listed by NicheNet v1; predicted
- P2ry14 (P2Y purinoceptor 14): listed by NicheNet v1; predicted
- Ptprf (Receptor-type tyrosine-protein phosphatase F): listed by NicheNet v1; predicted
- Q3U1U4: listed by OmniPath ligrecextra; PMID 32196115
- Scarf1 (Scavenger receptor class F member 1): listed by NicheNet v1; predicted
- Sdc1 (Syndecan-1): listed by NicheNet v1; predicted
- Sdc2 (Syndecan-2): listed by NicheNet v1; predicted
- Sdc3 (Syndecan-3): listed by NicheNet v1; predicted
- Sdc4 (Syndecan-4): listed by NicheNet v1; predicted
- Tfrc (Transferrin receptor protein 1): listed by NicheNet v1; predicted
- Tlr6 (Toll-like receptor 6): listed by LIANA mouse consensus
- Trem2+Tyrobp: listed by CellChatDB v2; ApoB signalling; cell-cell contact; PMID 27477016